Pathway figure: SP1, JUN and STAT1 subnetwork from the Brown module
Paper: MPTP’s Pathway of Toxicity Indicates Central Role of Transcription Factor SP1. Alexandra Maertens, et al. Arch Toxicol. ;89(5):743-755. PMC4415653, F3
Automatic matches of the figure's words to Homo sapiens gene names (unchecked): SP1, ATF4, JUN, NACA, COPS5, STAT1, TPM3, WDHD1

Caption: SP1, JUN and STAT1 subnetwork from the Brown module. Legend green indicates ChIP data; red indicates perturbation experiment; yellow, published protein–DNA interactions, and purple indicates protein–protein interaction. Node size is proportional to predicted dynamics of the gene, and darker nodes indicate higher scaled expression levels. Because the FANTOM4 database gives an estimate of the dynamics of gene expression, the resulting gene regulatory network can be used as the foundation for building a dynamic model
